Organism: Mus musculus
Assembly: Heterotetramer

Components:
Grin1 (Glutamate receptor ionotropic, NMDA 1, UniProt P35438), 2 copies
Grin2d (Glutamate receptor ionotropic, NMDA 2D, UniProt Q03391), 2 copies

Ligands: glycine (CHEBI:15428); L-glutamic acid (L-glutamate, CHEBI:16015); N-methyl-D-aspartic acid (NMDA, CHEBI:31882); D-serine (CHEBI:16523); calcium ion (Ca2+, CHEBI:29108)
Antagonists: magnesium ion (Mg2+, CHEBI:18420); zinc ion (Zn2+, CHEBI:29105); proton (H+, CHEBI:24636)
Evidence: biological system reconstruction evidence based on homology evidence used in manual assertion (ECO:0005610)
References: PMID 24386575, PMID 22246434, PMID 18184566, PMID 25556790, PMID 19793963, PMID 26282925, PMID 24462099

Complex: NMDA receptor complex, GluN1-GluN2D
Complex Portal accession: CPX-293
Also called: N-methyl-D-aspartate receptor complex, GluN1-GluN2D; Glutamate NMDA receptor; GRIN1/GRIN2D; NMDA receptor complex, GluN1/2D

Voltage-gated ion channel of the ionotrophic glutamate receptor (iGluR) family that is characterised by high calcium permeability and very slow deactivation. Activated by simultaneous binding of glycine to GluN1 and L-glutamate to GluN2. Blocked by physiological concentrations of extracellular magnesium which is released by membrane depolarization. Predominantly post-synaptic receptor that mediates mostly the late/slow phase of the majority of the fast excitatory neurotransmission in the mammalian brain where it plays a key role in synaptic plasticity, synaptogenesis, excitotoxicity, memory acquisition and learning. Combinations of different receptor isoforms and their splice variants result in formation of ion channels with distinct spatiotemporal expression patterns and pharmacological and electrophysiological properties. Replacement of one or more subunits with GluN3A (A2AIR5) or GluN3B (Q91ZU9) subunits results in relatively Ca2+-impermeable cation channels that are resistant to Mg2+.

Properties: Obligate heterotetramer formed around a central pore, with distinct domains that are arranged in parallel for all subunits. Topology of the N1/N2 units probably of 1-2-1-2 arrangement but some experiments suggest 1-1-2-2 arrangement. The GluN1 subunits occupy a proximal position, closer to the central axis of the channel pore than that of GluN2/N3 subunits. GluN1 and GluN3 bind allosteric activators glycine or D-serine and GluN2 binds allosteric activators L-glutamate or NMDA at the extracellular ligand-binding domain formed by the N1-N2/N3 heterodimers. NMDA mimicks the action of glutamate, specifically binds to GluN2 subunits and regulates the NMDA-type iGlu receptors only. Polyamines act as allosteric modulators by binding to the extracellular n-terminal domain (NTD). Zn2+ acts as an allosteric inhibitor by binding to the bilobed cleft of the NTD. H+ also acts as an allosteric inhibitor but its binding site remains uncertain. Mg2+ binds the "GluN2 S/L site" of the transmembrane domain.

Gene Ontology: N-methyl-D-aspartate selective glutamate receptor activity (GO:0004972); postsynaptic membrane (GO:0045211); extracellular-glutamate-gated ion channel activity (GO:0005234); voltage-gated cation channel activity (GO:0022843); glycine binding (GO:0016594); glutamate binding (GO:0016595); calcium ion binding (GO:0005509); ionotropic glutamate receptor signaling pathway (GO:0035235); regulation of neuronal synaptic plasticity (GO:0048168); positive regulation of synaptic transmission, glutamatergic (GO:0051968); cation transmembrane transport (GO:0098655); regulation of cation transmembrane transport (GO:1904062); positive regulation of excitatory postsynaptic membrane potential (GO:2000463); N-methyl-D-aspartate selective glutamate receptor complex (GO:0017146); zinc ion binding (GO:0008270); proton binding (GO:1901691); magnesium ion binding (GO:0000287); plasma membrane (GO:0005886)